# ZMIZ1
Type: protein
Organism: Homo sapiens
Identifier: Q9ULJ6
Protein name: Zinc finger MIZ domain-containing protein 1

Curated causal relations that act on it:
NOTCH1 (Neurogenic locus notch homolog protein 1) up-regulates the activity of ZMIZ1 by binding.
  Evidence (PMID 26522984; Mus musculus, T-cell lymphoma cell): The N-terminal domain (NTD) is critical for Zmiz1 to function as a Notch collaborator. Zmiz1 and Notch1 cooperatively recruit each other to chromatin through the TPR domain. The N-terminal domain (NTD) of Zmiz1 is important for enhancing Notch reporter activity and contains tetratricopeptide repeats (TPR) that mediate protein-protein interactions